Organism: Homo sapiens
Source: UniProt tissue, tissue

Members (7):
1. ERC1, PDLIM7, PECAM1, TCF20, TERF1, TNNT2, VAPB

Category: Predominates